Organism: Thermococcus kodakarensis (strain ATCC BAA-918 / JCM 12380 / KOD1) (Pyrococcus kodakaraensis (strain KOD1))

Member: 4-phosphopantoate--beta-alanine ligase, gene TK1686, UniProt Q5JIZ8, EC 6.3.2.36
  (R)-4-phosphopantoate + beta-alanine + ATP = (R)-4'-phosphopantothenate + AMP + diphosphate + H(+) [RHEA:27930] PMID:19666462, PMID:22940806, PMID:24638914
  Regulation: Activity is not affected by 4'-phosphopantothenate or CoA/acetyl-CoA.
  Function: Catalyzes the condensation of (R)-4-phosphopantoate and beta-alanine to 4'-phosphopantothenate in the CoA biosynthesis pathway (PubMed:19666462, PubMed:22940806, PubMed:24638914). Cannot use (R)-pantoate as substrate and thus does not display pantothenate synthetase (PS) activity (PubMed:19666462, PubMed:22940806). Displays strict specificity for its natural substrates, 4-phosphopantoate, ATP and beta-alanine (PubMed:22940806).
  Evidence for the pathway: experimental (PMID:19666462)
Member: GTP-dependent dephospho-CoA kinase, gene TK1697, UniProt Q5JIY7, EC 2.7.1.237
  3'-dephospho-CoA + GTP = GDP + CoA + H(+) [RHEA:61156] PMID:31337720, PMID:38235908
  Function: Catalyzes the GTP-dependent phosphorylation of the 3'-hydroxyl group of dephosphocoenzyme A to form coenzyme A (CoA) (PubMed:31337720, PubMed:38235908). Can also use UTP, with lower efficiency and has weak activity with ATP, but shows a strong preference for GTP as the phosphate donor (PubMed:31337720).
  Evidence for the pathway: experimental (PMID:31337720)
Member: 2-dehydropantoate 2-reductase, gene TK1968, UniProt Q5JGC2, EC 1.1.1.169
  2-dehydropantoate + NADH + H(+) => (R)-pantoate + NAD(+) [RHEA:61292] PMID:23941541
  2-dehydropantoate + NADPH + H(+) => (R)-pantoate + NADP(+) [RHEA:16233] PMID:23941541
  Regulation: Regulated by feedback inhibition by coenzyme A (CoA). CoA acts by competing with NAD(P)H (PubMed:23941541, PubMed:26757028). A disulfide bond is formed between CoA and Cys-84, which indicates an irreversible inhibition upon binding of CoA (PubMed:26757028).
  Location: Cytoplasm
  Evidence for the pathway: curator inference (PMID:23941541)
Member: Pantoate kinase, gene TK2141, UniProt Q5JHF1, EC 2.7.1.169
  (R)-pantoate + ATP = (R)-4-phosphopantoate + ADP + H(+) [RHEA:28246] PMID:19666462, PMID:22865846
  Regulation: Moderately stimulated in the presence of potassium cations. Inhibited by increasing concentrations of pantoate. Activity is not affected by CoA/acetyl-CoA.
  Function: Phosphorylates (R)-pantoate to form (R)-4-phosphopantoate in the CoA biosynthesis pathway (PubMed:19666462, PubMed:22865846). Displays broad nucleotide specificity and utilizes ATP, GTP, UTP, and CTP with comparable catalytic efficiencies (PubMed:22865846).
  Evidence for the pathway: experimental (PMID:19666462)
Member: Coenzyme A biosynthesis bifunctional protein CoaBC, gene coaBC (TK0517), UniProt Q5JF17, EC 4.1.1.36, 6.3.2.5
  N-[(R)-4-phosphopantothenoyl]-L-cysteine + H(+) = (R)-4'-phosphopantetheine + CO2 [RHEA:16793]
  (R)-4'-phosphopantothenate + L-cysteine + CTP = N-[(R)-4-phosphopantothenoyl]-L-cysteine + CMP + diphosphate + H(+) [RHEA:19397]
  Cofactors: Mg(2+), FMN
  Function: Catalyzes two sequential steps in the biosynthesis of coenzyme A. In the first step cysteine is conjugated to 4'-phosphopantothenate to form 4-phosphopantothenoylcysteine. In the second step the latter compound is decarboxylated to form 4'-phosphopantotheine.
  Evidence for the pathway: experimental (PMID:31337720)
Member: Phosphopantetheine adenylyltransferase, gene coaD (TK2128), UniProt Q5JHE8, EC 2.7.7.3
  (R)-4'-phosphopantetheine + ATP + H(+) = 3'-dephospho-CoA + diphosphate [RHEA:19801]
  Location: Cytoplasm
  Function: Reversibly transfers an adenylyl group from ATP to 4'-phosphopantetheine, yielding dephospho-CoA (dPCoA) and pyrophosphate.
  Evidence for the pathway: experimental (PMID:31337720)
Member: L-aspartate decarboxylase, gene mfnA (TK1814), UniProt Q5JJ82, EC 4.1.1.11
  L-aspartate + H(+) = beta-alanine + CO2 [RHEA:19497] PMID:24415726
  Cofactors: pyridoxal 5'-phosphate
  Regulation: Inhibited by hydroxylamine.
  Evidence for the pathway: experimental (PMID:24415726)
Member: 3-methyl-2-oxobutanoate hydroxymethyltransferase, gene panB (TK0363), UniProt Q5JCY6, EC 2.1.2.11
  (6R)-5,10-methylene-5,6,7,8-tetrahydrofolate + 3-methyl-2-oxobutanoate + H2O = 2-dehydropantoate + (6S)-5,6,7,8-tetrahydrofolate [RHEA:11824] PMID:23941541
  Cofactors: Mg(2+)
  Regulation: Neither activated nor inhibited by coenzyme A.
  Location: Cytoplasm
  Evidence for the pathway: curator inference (PMID:23941541)

Pathway: coenzyme A biosynthesis (cofactor biosynthesis) in Thermococcus kodakarensis (strain ATCC BAA-918 / JCM 12380 / KOD1) (Pyrococcus kodakaraensis (strain KOD1)).
